2-deoxy-D-ribose 1-phosphate degradation in Listeria monocytogenes serotype 4b (strain CLIP80459)

Class: Carbohydrate degradation

Sub-pathway: D-glyceraldehyde 3-phosphate and acetaldehyde from 2-deoxy-alpha-D-ribose 1-phosphate
Step 1 of 2: Phosphopentomutase, gene deoB (Lm4b_01973), UniProt C1KWQ5, EC 5.4.2.7
  2-deoxy-alpha-D-ribose 1-phosphate = 2-deoxy-D-ribose 5-phosphate [RHEA:27658]
  alpha-D-ribose 1-phosphate = D-ribose 5-phosphate [RHEA:18793]
  Cofactors: Mn(2+)
  Location: Cytoplasm
  Function: Isomerase that catalyzes the conversion of deoxy-ribose 1-phosphate (dRib-1-P) and ribose 1-phosphate (Rib-1-P) to deoxy-ribose 5-phosphate (dRib-5-P) and ribose 5-phosphate (Rib-5-P), respectively.
  Evidence for the pathway: by sequence model
Step 2 of 2: Deoxyribose-phosphate aldolase, gene deoC (Lm4b_02007), UniProt C1KWT9, EC 4.1.2.4
  2-deoxy-D-ribose 5-phosphate = D-glyceraldehyde 3-phosphate + acetaldehyde [RHEA:12821]
  Location: Cytoplasm
  Function: Catalyzes a reversible aldol reaction between acetaldehyde and D-glyceraldehyde 3-phosphate to generate 2-deoxy-D-ribose 5-phosphate.
  Evidence for the pathway: by sequence model
